Pathway figure: H2O2-Activated Mitochondrial Phospholipase iPLA2G Prevents Lipotoxic Oxidative Stress in Synergy with UCP2, Amplifies Signaling via G-Protein–Coupled Receptor GPR40, and Regulates Insulin Secretion in Pancreatic Beta-Cells
Paper: H2O2-Activated Mitochondrial Phospholipase iPLA2γ Prevents Lipotoxic Oxidative Stress in Synergy with UCP2, Amplifies Signaling via G-Protein–Coupled Receptor GPR40, and Regulates Insulin Secretion in Pancreatic β-Cells. Jan Ježek, et al. Antioxid Redox Signal. 2015 Oct 20;23(12):958-972. PMC4623989, F8

Caption: Involvement of mitochondrial iPLA2γ in antioxidant protection and amplification of FA-induced insulin release. (A) Antioxidant mechanism based on UCP2 and iPLA2γ synergy that is also protective against lipotoxicity in pancreatic β-cells. Acute lipotoxicity leads to FA β-oxidation in mitochondria. Not only the higher substrate load for the respiratory chain (Complexes I, III, IV) contributes to higher superoxide release, but also the electron-transferring flavoprotein:ubiquinone oxido-reductase produces superoxide on β-oxidation (). Superoxide can be transformed to H2O2 by superoxide dismutases, SOD2/MnSOD in the matrix, or SOD1/CuZnSOD in the mitochondrial intermembrane space and in the cytosol. Subsequently, H2O2 activates iPLA2γ, which cleaves both saturated and unsaturated FAs off IMM phospholipids. Only these nascent FAs induce UCP2-mediated mild uncoupling, which inherently suppresses respiratory chain superoxide formation. Thus, iPLA2γ can be also activated by external oxidative stress as well as by redox signaling pathways, elevating H2O2 levels in its vicinity. CaL, L-type Ca2+ channel; KATP, ATP–sensitive K+ channel; O2•−, superoxide; Rcarn, acylcarnitine; RCoA, acyl-CoA. (B) Involvement of iPLA2γ in amplification of FA-induced GPR40 pathway of insulin secretion. After activation of iPLA2γ by H2O2 generated due to β-oxidation of incoming palmitic acid, FAs released from mitochondrial membranes provide feedback amplification of GPR40 response, leading to insulin surplus secretion. Lysophospholipids may also be cleaved by specific mitochondrial phospholipase D (mtPLD) (). Phosphatidic acid (PhosA) released from normal phospholipids by mtPLD might be further processed by phosphatidic acid preferring PLA1 (PAPLA1). All mentioned lipid metabolites are involved in the glycerol lipid/FA cycle signaling stimulating insulin secretion ().
